Pathway: galactose metabolism
Organism: Streptococcus thermophilus (strain CNRZ 1066)

Class: Carbohydrate metabolism

Member: Galactokinase, gene galK (str1402), UniProt Q5LYY7, EC 2.7.1.6
  alpha-D-galactose + ATP = alpha-D-galactose 1-phosphate + ADP + H(+) [RHEA:13553]
  Location: Cytoplasm
  Function: Catalyzes the transfer of the gamma-phosphate of ATP to D-galactose to form alpha-D-galactose-1-phosphate (Gal-1-P).
  Evidence for the pathway: by sequence model
Member: Galactose-1-phosphate uridylyltransferase, gene galT (str1401), UniProt Q5LYY8, EC 2.7.7.12
  alpha-D-galactose 1-phosphate + UDP-alpha-D-glucose = alpha-D-glucose 1-phosphate + UDP-alpha-D-galactose [RHEA:13989]
  Location: Cytoplasm
  Evidence for the pathway: by sequence model
